Type: natural product

Targets:
- CYP1B1 [CYP1B1] (inhibitor, inhibition; pKi 7.4; human; PMID 28458135)
- CYP2D6 [CYP2D6] (inhibitor, inhibition; pIC50 5.4; human; PMID 32987920)

Ligand: berberine